# PECT1, ethanolamine-phosphate cytidylyltransferase (Arabidopsis thaliana)

Lipid-related gene in the LIPID MAPS Proteome Database (LMP010189). Gene ID 818449. UniProt Q9ZVI9.

Synonyms: phosphorylethanolamine cytidylyltransferase 1; T6A23.13; T6A23_13
Alternate names: ethanolamine-phosphate cytidylyltransferase
EC Number: 2.7.7.14
Summary: Encodes a mitochondrial ethanolamine-phosphate cytidylyltransferase, involved in phosphatidylethanolamine (PE) biosynthesis.
Catalytic Activity: CTP + ethanolamine phosphate = diphosphate + CDP-ethanolamine.
Disruption Phenotype: Embryonic lethality when homozygous. {ECO:0000269 PubMed:17189343}.
Function: Plays an important role in the biosynthesis of the phospholipid phosphatidylethanolamine. Catalyzes the formation of CDP-ethanolamine. Essential for early embryonic development. {ECO:0000269 PubMed:17189343}.
Pathway: Phospholipid metabolism; phosphatidylethanolamine biosynthesis; phosphatidylethanolamine from ethanolamine: step 2/3.
Similarity: Belongs to the cytidylyltransferase family. {ECO:0000305}.
Subcellular Location: Mitochondrion outer membrane {ECO:0000305 PubMed:17189343, ECO:0000305 PubMed:21896887}; Single-pass membrane protein {ECO:0000305 PubMed:17189343, ECO:0000305 PubMed:21896887}.
Tissue Specificity: Expressed in root tip, lateral root primordia, leaves, shoot apex, stem vascular bundles, pollen and embryos. {ECO:0000269 PubMed:17189343}.
KEGG pathways: Glycerophospholipid metabolism; Metabolic pathways
Reactome pathways: Synthesis of PE
GO function: ethanolamine-phosphate cytidylyltransferase activity (IMP)
GO process: phosphatidylethanolamine biosynthetic process (TAS)
GO component: integral component of mitochondrial outer membrane (IDA); mitochondrion (IDA)
Domains: Cytidyltransferase-like domain; Rossmann-like alpha/beta/alpha sandwich fold